Pathway figure: Ephs and Ephrins in Cancer: Ephrin-A1 Signaling
Paper: Ephs and Ephrins in Cancer: Ephrin-A1 Signaling. Amanda Beauchamp, et al. Semin Cell Dev Biol. ;23(1):109-115. PMC3288643, Figure 1
Candidate Homo sapiens genes, from OCR of the figure and alias matching: EPHA2, PTEN, PDK1

Caption: (A) Ligand-independent EphA2 signalling. Activated AKT can phosphorylate serine residue 897 on EphA2, leading to an increase in EphA2 kinase function and the promotion of malignancy. MAPK activation causes the suppression of ephrinA1 expression and the upregulation of EphA2, leading to an increased substrate for Akt phosphorylation. (B) Ephrin-A1-induced EphA2 signalling. Upon ephrin-A1 ligation of EphA2, EphA2 and Akt are dephosphorylated and tyrosine residues of EphA2 are phosphorylated. EphA2 activation by ephrin-A1 inhibits the Ras/MAPK pathway and decreases the oncogenic signalling within tumor cells.
